A lipid-related gene of Saccharomyces cerevisiae S288c (LIPID MAPS Proteome Database).

EC Number: 2.4.1.141
Catalytic Activity: UDP-N-acetyl-D-glucosamine + N-acetyl-D- glucosaminyl-diphosphodolichol = UDP + N,N'-diacetylchitobiosyl- diphosphodolichol.
Function: Involved in protein N-glycosylation. Essential for the second step of the dolichol-linked oligosaccharide pathway. {ECO:0000269 PubMed:15615718, ECO:0000269 PubMed:16100110}.
Similarity: Belongs to the glycosyltransferase 28 family. {ECO:0000305}.
Subcellular Location: Endoplasmic reticulum {ECO:0000269 PubMed:14562095, ECO:0000269 PubMed:16100110}.
Subunit: Heterodimer with ALG14 to form a functional enzyme.
KEGG pathways: N-Glycan biosynthesis; Various types of N-glycan biosynthesis
GO function: N-acetylglucosaminyldiphosphodolichol N-acetylglucosaminyltransferase activity (IEA); carbohydrate binding (IEA)
GO process: dolichol-linked oligosaccharide biosynthetic process (IDA); lipid glycosylation (IEA)
GO component: UDP-N-acetylglucosamine transferase complex (IPI); cytoplasm (IDA); cytosol (IDA); extrinsic component of endoplasmic reticulum membrane (IDA)
Domains: Glycosyl transferase, family 28, C-terminal

Name of this entry: ALG13, N-acetylglucosaminyldiphosphodolichol N-acetylglucosaminyltransferase catalytic subunit ALG13 (Saccharomyces cerevisiae S288c).